mmu-miR-342-5p
Mus musculus, miRTarBase

Content: experimentally tested microRNA to target interactions; genes are those of the organism named

Repressed targets with strong evidence (2):
- Akt1 (Akt serine/threonine kinase 1): Luciferase reporter assay, qRT-PCR (site AGAAGGCACCAGAAGCACCCCC, AGAAGGCACCAGAAGGUGGCCC); PMID 23513069
- Gfap (glial fibrillary acidic protein): Luciferase reporter assay, Western blot; PMID 28344005

Weak evidence from HITS-CLIP, PMID 19536157 (1):
- Alkbh5 (alkB homolog 5, RNA demethylase)

Weak evidence from HITS-CLIP, PMID 23142080 (2):
Csnk1g1, Slc10a5

Weak evidence from HITS-CLIP, PMID 23597149 (2):
- Fbxl17 (F-box and leucine-rich repeat protein 17)
- Tspan18 (tetraspanin 18)

Weak evidence from HITS-CLIP, PMID 25083871 (1):
Rab6b
